tRNA containing s2U (cpd17467) in ModelSEED biochemistry

formula C19H25N2O20P3R2S, charge -4

Synonyms: tRNA containing 2-thiouridine

KEGG C17322

Formed in:
- ATP + H+ + tRNA uridine + C15812 <=> PPi + AMP + C15811 + tRNA containing s2U (rxn14132, EC 2.8.1.4)
Consumed in:
- Glycine + 5-Formyltetrahydrofolate + AH2 + tRNA containing s2U <=> H2O + Tetrahydrofolate + A + tRNA containing cnm5s2U (rxn14208)